Soluble PD-1 and PD-L1: predictive and prognostic significance in cancer.
Soluble PD-1 and PD-L1: predictive and prognostic significance in cancer. Xinxin Zhu, et al. Oncotarget. 2017 Nov 14;8(57):97671-97682. PMC5722594, Figure 1

(A) In B cells, PD-1 ligation along with BCR signaling leads to the phosphorylation of the tyrosine residue in ITSM. The phosphorylated tyrosine residue in ITSM recruits SHP-2. Thereafter, SHP-2 dephosphorylates BCR-proximal signaling molecules, including Syk, which attenuate the activation of downstream molecules. (B) In T cells, PD-1 ligation along with TCR signaling results in the phosphorylation of the tyrosine residue in ITSM and recruits SHP-2. The recruitment of SHP-2 dephosphorylates signaling through the PI3K or Zap70 pathways and inhibits of downstream signaling. Meanwhile, blockade of PI3K activation and the subsequent downregulation of IL-2 further induces CD8+ and CD4+ T-cell anergy.

Possible Homo sapiens genes, matched automatically to the figure's text: BCR, CD28, SYK, ZAP70
